Pathway: phosphatidylethanolamine biosynthesis
Organism: Burkholderia pseudomallei (strain 1106a)

Class: Phospholipid metabolism

Sub-pathway: phosphatidylethanolamine from CDP-diacylglycerol
Step 2 of 2: Phosphatidylserine decarboxylase proenzyme, gene psd (BURPS1106A_1284), UniProt A3NT92, EC 4.1.1.65
  a 1,2-diacyl-sn-glycero-3-phospho-L-serine + H(+) = a 1,2-diacyl-sn-glycero-3-phosphoethanolamine + CO2 [RHEA:20828]
  Cofactors: pyruvate
  Location: Cell membrane; Peripheral membrane protein
  Evidence for the pathway: by sequence model
